ACAT1 (acetyl-CoA acetyltransferase 1)
Signalling relations curated in SPIKE. Organism: Homo sapiens.

- Upstream: MYC activates (+) ACAT1 by transcription regulation. MYC putative target genes [Zeller 2006, PMID 17093053]
- Interacts with: HLA-C (Y2H) [PMID 17145710]; HLA-B (Y2H) [PMID 17145710]; MCC (Y2H) [PMID 17145710]; TNIK (Y2H) [PMID 17145710]; EIF1B (Y2H) [PMID 17145710, 17353931]; CSH1 (Y2H) [PMID 17145710]; MPG (Y2H) [PMID 17145710]